# 1-acyl-2-oleoyl-sn-glycero-3-phosphocholine,ferrocytochrome-b5:oxygen oxidoreductase (12-hydroxylating)
KEGG reaction R11002

Equation
1-Acyl-2-oleoyl-sn-glycero-3-phosphocholine + 2 Ferrocytochrome b5 + Oxygen + 2 H+ <=> 1-Acyl-2-[(12R)-12-hydroxyoleoyl]-sn-glycero-3-phosphocholine + 2 Ferricytochrome b5 + H2O

Compounds
* H2O (C00001, H2O)
* Oxygen (C00007, O2)
* H+ (C00080, H)
* Ferricytochrome b5 (C00996)
* Ferrocytochrome b5 (C00999)
* 1-Acyl-2-oleoyl-sn-glycero-3-phosphocholine (C01282, C27H52NO8PR)
* 1-Acyl-2-[(12R)-12-hydroxyoleoyl]-sn-glycero-3-phosphocholine (C21019)

Substrate-product pairs
* 1-Acyl-2-oleoyl-sn-glycero-3-phosphocholine / 1-Acyl-2-[(12R)-12-hydroxyoleoyl]-sn-glycero-3-phosphocholine (RC00709)

Enzymes
* phosphatidylcholine 12-monooxygenase (EC 1.14.18.4)

Cross-references
* RHEA: 46363
